BMAL2 (aryl hydrocarbon receptor nuclear translocator-like 2)
Signalling relations curated in SPIKE. Organism: Homo sapiens.

Member of: ARNTL (family)
Interacts with: EPAS1 (Y2H) [PMID 11018023]; CLOCK (Y2H) [PMID 10864977, 11018023, 14701734]